Compound: 2,4-Dimethylphenol
KEGG compound C14582
Also called: 2,4-Xylenol; 1-Hydroxy-2,4-dimethylbenzene

[Properties]
Formula: C8H10O
Exact mass: 122.0732
Mol weight: 122.16

[Reactions]
2,4-Dimethylphenol + 4 Oxidized azurin + H2O <=> 4-Hydroxy-3-methylbenzaldehyde + 4 Reduced azurin + 4 H+ (R11194, EC 1.17.9.1)

[Pathways]
Toluene degradation (map00623)
Microbial metabolism in diverse environments (map01120)

[Cross-references]
CAS: 105-67-9
PubChem: 17395582
ChEBI: 34241
PDB-CCD: N0D[PDBj]
NIKKAJI: J3.606D
